A glycan

## Properties
  Mass: 1844.7
  Composition: (Gal)2 (GlcNAc)5 (Man)3

This glycan is (Gal)2 (GlcNAc)5 (Man)3.
KEGG glycan G00451
